Organism: Oryza sativa subsp. japonica (Rice)

Sub-pathway: melatonin from serotonin
Step 1 of 2: Acetylserotonin O-methyltransferase 1, gene ASMT1 (Os09g0344500), UniProt Q6EPG8, EC 2.1.1.4
  N-acetylserotonin + S-adenosyl-L-methionine = melatonin + S-adenosyl-L-homocysteine + H(+) [RHEA:15573] PMID:21210840
  Location: Cytoplasm
  Evidence for the pathway: curator inference
Step 1 of 2: Acetylserotonin O-methyltransferase 2, gene ASMT2 (Os10g0118200), UniProt Q8VWJ6, EC 2.1.1.4
  N-acetylserotonin + S-adenosyl-L-methionine = melatonin + S-adenosyl-L-homocysteine + H(+) [RHEA:15573] PMID:24033370
  Location: Cytoplasm
  Evidence for the pathway: curator inference
Step 1 of 2: Acetylserotonin O-methyltransferase 3, gene ASMT3 (Os10g0118000), UniProt Q8VWG4, EC 2.1.1.4
  N-acetylserotonin + S-adenosyl-L-methionine = melatonin + S-adenosyl-L-homocysteine + H(+) [RHEA:15573] PMID:24033370
  Location: Cytoplasm
  Evidence for the pathway: curator inference
Step 1 of 2: O-methyltransferase 1, chloroplastic, gene MTS1 (Os07g0247100), UniProt Q6YSY5, EC 2.1.1.4
  N-acetylserotonin + S-adenosyl-L-methionine => melatonin + S-adenosyl-L-homocysteine + H(+) [RHEA:15573] PMID:29901843
  Location: Plastid, chloroplast
  Function: Involved in melatonin biosynthesis (PubMed:29901843). Can function as acetylserotonin O-methyltransferase (PubMed:29901843). Catalyzes the transfer of a methyl group onto N-acetylserotonin, producing melatonin (N-acetyl-5-methoxytryptamine) (PubMed:29901843). Involved in the regulation of jasmonate- and brassinosteroid-mediated plant growth and defense responses (PubMed:26864209).
  Evidence for the pathway: curator inference
Step 1 of 2: Serotonin N-acetyltransferase 1, chloroplastic, gene SNAT1 (Os05g0481000), UniProt Q5KQI6, EC 2.3.1.87
  serotonin + acetyl-CoA => N-acetylserotonin + CoA + H(+) [RHEA:25217] PMID:22998587, PMID:24134674, PMID:27121038
  tyramine + acetyl-CoA => N-acetyltyramine + CoA + H(+) [RHEA:66136] PMID:27121038
  tryptamine + acetyl-CoA => N-acetyltryptamine + CoA + H(+) [RHEA:66196] PMID:27121038
  5-methoxytryptamine + acetyl-CoA => melatonin + CoA + H(+) [RHEA:66144] PMID:27121038
  Location: Plastid, chloroplast. Nucleus
  Evidence for the pathway: curator inference
Step 1 of 2: Serotonin N-acetyltransferase 2, chloroplastic, gene SNAT2 (Os08g0102000), UniProt Q6Z1Y6, EC 2.3.1.87
  serotonin + acetyl-CoA => N-acetylserotonin + CoA + H(+) [RHEA:25217] PMID:27121038
  tyramine + acetyl-CoA => N-acetyltyramine + CoA + H(+) [RHEA:66136] PMID:27121038
  tryptamine + acetyl-CoA => N-acetyltryptamine + CoA + H(+) [RHEA:66196] PMID:27121038
  5-methoxytryptamine + acetyl-CoA => melatonin + CoA + H(+) [RHEA:66144] PMID:27121038
  Location: Cytoplasm. Plastid, chloroplast
  Evidence for the pathway: curator inference

Pathway: melatonin biosynthesis (aromatic compound metabolism) in Oryza sativa subsp. japonica (Rice).
